safranal
organism not stated, Comparative Toxicogenomics Database, MeSH C087963

Interactions in context:
- [safranal co-treated with Rotenone] affects the expression of GCLC (PMID 28145852)
- [safranal co-treated with Rotenone] affects the expression of HMOX1 (PMID 28145852)
- [safranal co-treated with Rotenone] affects the expression of KEAP1 (PMID 28145852)
- [safranal co-treated with Rotenone] affects the localization of NFE2L2 protein (PMID 28145852)
- [safranal co-treated with Rotenone] affects the expression of NQO1 (PMID 28145852)

Effects on cell and tissue processes:
- NFE2L2 protein affects the reaction [safranal inhibits the reaction [Rotenone results in increased apoptotic process]], in Neurons (PMID 28145852)
- safranal inhibits the reaction [Rotenone results in increased apoptotic process], in Neurons (PMID 28145852)
- NFE2L2 protein affects the reaction [safranal inhibits the reaction [Rotenone results in increased cell death]], in Neurons (PMID 28145852)
- safranal inhibits the reaction [Rotenone results in increased cell death], in Neurons (PMID 28145852)
- [safranal co-treated with Rotenone] affects glutathione transferase activity (PMID 28145852)
- NFE2L2 protein affects the reaction [safranal inhibits the reaction [Rotenone results in increased reactive oxygen species biosynthetic process]], in Neurons (PMID 28145852)
- safranal inhibits the reaction [Rotenone results in increased reactive oxygen species biosynthetic process], in Neurons (PMID 28145852)
